First analyses of lysine succinylation proteome and overlap between succinylation and acetylation in Solenopsis invicta Buren (Hymenoptera: Formicidae)
First analyses of lysine succinylation proteome and overlap between succinylation and acetylation in Solenopsis invicta Buren (Hymenoptera: Formicidae). Jingwen Ye, et al. BMC Genomics. 2022;23:61. PMC8764763, F4

KEGG pathway enrichment in the citrate cycle of Solenopsis invicta. Lysine succinylated proteins were labeled with red
